Lipopolysaccharide Biosynthesis / Recycling in an organism that the file does not name
Subsystem of OptFlux repository model iAK692, a genome-scale metabolic model of an organism that the file does not name. It holds 3 reactions and 5 genes.

reaction | equation | compartment | EC | gene rule | PMID
SP0424 | (R)-3-hydroxymyristoyl-ACP + UDP-N-acetyl-D-glucosamine <-> UDP-3-O-(3-hydroxymyristoyl)-N-acetylglucosamine + acyl-carrier-protein | cytosol | 2.3.1.129 | SPLC1_S310280 and SPLC1_S430300 | -
SP0427 | UDP-2,3-bis(3-hydroxymyristoyl)glucosamine + H2O -> 2,3-bis(3-hydroxymyristoyl)-beta-D-glucosaminyl 1-phosphate + UMP + 2 H+ | cytosol | - | SPLC1_S310300 | -
SP0428 | 2,3-bis(3-hydroxymyristoyl)-beta-D-glucosaminyl 1-phosphate + UDP-2,3-bis(3-hydroxymyristoyl)glucosamine -> lipid A disaccharide + UDP + H+ | cytosol | 2.4.1.182 | SPLC1_S310270 or SPLC1_S202860 | -

Genes: SPLC1_S310280, SPLC1_S430300, SPLC1_S310300, SPLC1_S310270, SPLC1_S202860